Stat3: innate immunity interactions
Curated in InnateDB. Organism: Mus musculus.

- ACTR1A interacts with Stat3 (physical association). pull down, epithelial cell, embryonic kidney cell line, PMID 24013128
- ACTR1B interacts with Stat3 (physical association). pull down, epithelial cell, embryonic kidney cell line, PMID 24013128
- ADD1 interacts with Stat3 (physical association). pull down, epithelial cell, embryonic kidney cell line, PMID 24013128
- ADD3 interacts with Stat3 (physical association). pull down, epithelial cell, embryonic kidney cell line, PMID 24013128
- ARCN1 interacts with Stat3 (physical association). pull down, epithelial cell, embryonic kidney cell line, PMID 24013128
- ARFGAP1 interacts with Stat3 (physical association). pull down, epithelial cell, embryonic kidney cell line, PMID 24013128
- ASCC1 interacts with Stat3 (physical association). pull down, epithelial cell, embryonic kidney cell line, PMID 24013128
- ATG2B interacts with Stat3 (physical association). pull down, epithelial cell, embryonic kidney cell line, PMID 24013128
- ATP6V1A interacts with Stat3 (physical association). pull down, epithelial cell, embryonic kidney cell line, PMID 24013128
- Ahr interacts with Stat3 (physical association; Ahr dna). chromatin immunoprecipitation array, T-helper 17 cell, spleen, PMID 20493732
- Angpt1 physically interacts with Stat3 (physical interaction; Angpt1 dna). chromatin immunoprecipitation assays, fibroblast, embryonic fibroblast cell line, PMID 18065416
- Angptl2 physically interacts with Stat3 (physical interaction; Angptl2 dna). chromatin immunoprecipitation assays, fibroblast, embryonic fibroblast cell line, PMID 18065416
- Asap2 physically interacts with Stat3 (physical interaction; Asap2 dna). chromatin immunoprecipitation assays, fibroblast, embryonic fibroblast cell line, PMID 18065416
- BAX interacts with Stat3 (physical association). pull down, epithelial cell, embryonic kidney cell line, PMID 24013128
- Bag4 physically interacts with Stat3 (physical interaction; Bag4 dna). chromatin immunoprecipitation assays, fibroblast, embryonic fibroblast cell line, PMID 18065416
- Batf interacts with Stat3 (physical association; Batf dna). chromatin immunoprecipitation array, T-helper 17 cell, spleen, PMID 20493732
- Bcl2 interacts with Stat3 (physical association; Bcl2 dna). chromatin immunoprecipitation array, CD4-positive, alpha-beta T cell, spleen, PMID 20493732
- Bcl3 physically interacts with Stat3 (physical interaction; Bcl3 dna). chromatin immunoprecipitation assays, fibroblast, embryonic fibroblast cell line, PMID 18065416
- Boc physically interacts with Stat3 (physical interaction; Boc dna). chromatin immunoprecipitation assays, fibroblast, embryonic fibroblast cell line, PMID 18065416
- C10orf12 interacts with Stat3 (physical association). pull down, epithelial cell, embryonic kidney cell line, PMID 24013128
- C17orf75 interacts with Stat3 (physical association). pull down, epithelial cell, embryonic kidney cell line, PMID 24013128
- CD2AP interacts with Stat3 (physical association). pull down, epithelial cell, embryonic kidney cell line, PMID 24013128
- CDK9 interacts with Stat3 (physical association). pull down, epithelial cell, embryonic kidney cell line, PMID 24013128
- CEP170 interacts with Stat3 (physical association). pull down, epithelial cell, embryonic kidney cell line, PMID 24013128
- CKAP5 interacts with Stat3 (physical association). pull down, epithelial cell, embryonic kidney cell line, PMID 24013128
- COBRA1 interacts with Stat3 (physical association). pull down, epithelial cell, embryonic kidney cell line, PMID 24013128
- COPA interacts with Stat3 (physical association). pull down, epithelial cell, embryonic kidney cell line, PMID 24013128
- COPB1 interacts with Stat3 (physical association). pull down, epithelial cell, embryonic kidney cell line, PMID 24013128
- COPB2 interacts with Stat3 (physical association). pull down, epithelial cell, embryonic kidney cell line, PMID 24013128
- CRK interacts with Stat3 (physical association). pull down, epithelial cell, embryonic kidney cell line, PMID 24013128
- CS interacts with Stat3 (physical association). pull down, epithelial cell, embryonic kidney cell line, PMID 24013128
- CSDE1 interacts with Stat3 (physical association). pull down, epithelial cell, embryonic kidney cell line, PMID 24013128
- CSTF2 interacts with Stat3 (physical association). pull down, epithelial cell, embryonic kidney cell line, PMID 24013128
- CTPS1 interacts with Stat3 (physical association). pull down, epithelial cell, embryonic kidney cell line, PMID 24013128
- CTTN interacts with Stat3 (physical association). pull down, epithelial cell, embryonic kidney cell line, PMID 24013128
- CXorf56 interacts with Stat3 (physical association). pull down, epithelial cell, embryonic kidney cell line, PMID 24013128
- CYB5R3 interacts with Stat3 (physical association). pull down, epithelial cell, embryonic kidney cell line, PMID 24013128
- Cadm4 physically interacts with Stat3 (physical interaction; Cadm4 dna). chromatin immunoprecipitation assays, fibroblast, embryonic fibroblast cell line, PMID 18065416
- Cbwd1 physically interacts with Stat3 (physical interaction; Cbwd1 dna). chromatin immunoprecipitation assays, fibroblast, embryonic fibroblast cell line, PMID 18065416
- Ccr6 interacts with Stat3 (physical association; Ccr6 dna). chromatin immunoprecipitation array, T-helper 17 cell, spleen, PMID 20493732
- Cdon physically interacts with Stat3 (physical interaction; Cdon dna). chromatin immunoprecipitation assays, fibroblast, embryonic fibroblast cell line, PMID 18065416
- Cebpa physically interacts with Stat3 (physical interaction; Cebpa dna). chromatin immunoprecipitation assays, fibroblast, embryonic fibroblast cell line, PMID 18065416
- Cebpg physically interacts with Stat3 (physical interaction; Cebpg dna). affinity chromatography technology, epithelial cell, mammary epithelium, PMID 17471507; chromatin immunoprecipitation assays, epithelial cell, mammary epithelium, PMID 17471507
- Chd8 interacts with Stat3 (physical association; Chd8 dna). chromatin immunoprecipitation assays, fibroblast, embryonic fibroblast cell line, PMID 19282476
- Cln6 physically interacts with Stat3 (physical interaction; Cln6 dna). chromatin immunoprecipitation assays, fibroblast, embryonic fibroblast cell line, PMID 18065416
- Complex of 291 interactors (physical association; G3bp1 rna, Mug1 rna, Sepsecs rna, Kif24 rna, Rtn3 rna, Tmem210 rna, Bpifb5 rna, Bcas1 rna, Mamld1 rna, 4933411K16Rik rna, Mfge8 rna, Tead3 rna, Cope rna, P4htm rna, Dnttip1 rna, Rab11fip2 rna, Dnajc10 rna, Src rna, Fbxo28 rna, Fstl4 rna, Mrpl15 rna, Zc3h10 rna, Mob3b rna, Mt4 rna, Bdkrb1 rna, Hmox1 rna, 6030452D12Rik rna, Ubr3 rna, Ikbke rna, Ctnna1 rna, Dcaf7 rna, Kndc1 rna, Camk1g rna, Dcaf5 rna, Hira rna, Ranbp2 rna, Kpnb1 rna, Mink1 rna, BC025446 rna, 1700019G17Rik rna, Ddx17 rna, Taar9 rna, Pgf rna, Mapk8ip2 rna, Rps2 rna, Slc25a4 rna, Chid1 rna, Slc25a1 rna, Pycrl rna, Tmprss3 rna, Gm6460 rna, Draxin rna, Tnxb rna, Fus rna, Rangap1 rna, Stk17b rna, Gtpbp6 rna, Fgfr4 rna, Miox rna, 2310061C15Rik rna, Tnrc6c rna, Nlrc5 rna, Epn1 rna, Dlst rna, Neu1 rna, Asb13 rna, Rere rna, Luc7l2 rna, Srsf1 rna, Ccnc rna, Ebf4 rna, Chd4 rna, Mknk2 rna, Hadh rna, Scarf2 rna, 2310036O22Rik rna, Acsf2 rna, Cxcr4 rna, Ddi2 rna, Mtch2 rna, Zfp692 rna, Ifngr2 rna, March6 rna, Rundc3a rna, Snhg3 rna, Kpna2 rna, Sox15 rna, BC005537 rna, Hdac10 rna, Pcsk7 rna, Npm3 rna, Pfkl rna, Gabarap rna, Serpina10 rna, Ddx51 rna, Sdk2 rna, Csnk1g2 rna, Pi4ka rna, Rnf115 rna, Sumo3 rna, Gnpat rna, Masp2 rna, Tbrg4 rna, Vamp2 rna, Sdf2l1 rna, Alg9 rna, Cth rna, Parvg rna, Tssk5 rna, Sh3rf1 rna, Zranb2 rna, Sec24c rna, Recql5 rna, Psmd6 rna, Parl rna, Rsl24d1 rna, Rnf5 rna, Mdn1 rna, Rab4b rna, Rexo1 rna, Thumpd3 rna, Atp13a2 rna, Pou2af1 rna, Timm23 rna, Chd3 rna, Tmbim6 rna, Ifrd2 rna, Srsf5 rna, Gnas rna, Smg5 rna, Hnrnpab rna, Mal rna, Pex19 rna, Srpr rna, Rnf4 rna, Olfr1163 rna, Traf2 rna, Bap1 rna, Aspa rna, Shisa5 rna, Acaca rna, Ddx50 rna, Olfr684 rna, Rbx1 rna, Coq6 rna, Dtnb rna, Eif4g1 rna, Morc2a rna, Opn5 rna, Anapc2 rna, Lrrc33 rna, Rabggtb rna, Pdia6 rna, Tcf3 rna, Glt8d1 rna, Wdr61 rna, Inhbb rna, Adnp2 rna, Ilf3 rna, Ubp1 rna, Ranbp3 rna, R3hdm1 rna, Mcm7 rna, Xrn2 rna, Hiat1 rna, Mcm4 rna, Pa2g4 rna, P2rx4 rna, Dand5 rna, Slc29a1 rna, Elovl1 rna, Ccna2 rna, Rbm38 rna, Dtymk rna, Appbp2 rna, ORF61 rna, Mef2d rna, Mkrn1 rna, Tkt rna, Ddx49 rna, Dgkz rna, Amy1 rna, Nat10 rna, Ankzf1 rna, Cabin1 rna, Ptp4a2 rna, Lactb2 rna, Pml rna, Imp3 rna, Polr2d rna, Bst2 rna, Emd rna, 2010204K13Rik rna, D4Wsu53e rna, Lrrc71 rna, Rcl1 rna, Arhgap23 rna, Ahcy rna, Bhlhe40 rna, Cyb5r1 rna, Bag3 rna, Ivns1abp rna, Lphn1 rna, Ak2 rna, Spcs3 rna, Tug1 rna, Nedd8 rna, B4galt1 rna, Pitpnm2 rna, 2410001C21Rik rna, Actc1 rna, Rasal1 rna, Rnf123 rna, TDPOZ1 rna, 1300001I01Rik rna, Xrcc6bp1 rna, Rer1 rna, Cyb5b rna, Pcnp rna, Stmn1 rna, Nup62 rna, Gna11 rna, Ncapd2 rna, Dpp7 rna, Vipas39 rna, Arfgap1 rna, Cd72 rna, Mll2 rna, Klhdc2 rna, Mll3 rna, Rmnd1 rna, 2810008D09Rik rna, Wdr77 rna, Slc35c2 rna, Tlk2 rna, Pdcd6 rna, Irf3 rna, Rgl2 rna, Rrnad1 rna, Clk1 rna, BC005624 rna, Zcchc17 rna, Fermt3 rna, Dync1li1 rna, Ing4 rna, Ace rna, Mettl22 rna, Tef rna, Dnaja3 rna, Pafah1b3 rna, Pdcd11 rna, Atp2a1 rna, Sall1 rna, Ctsa rna, Atg4d rna, Rbm6 rna, Slc25a12 rna, Psmb7 rna, Dctn2 rna, Ino80 rna, Chtop rna, Fbxl3 rna, Bmi1 rna, Csnk1d rna, Arl1 rna, Clcn4-2 rna, Tuba3a rna, Oxct1 rna, Trim25 rna, Tbc1d23 rna, Pnp rna, Mbtd1 rna, Trim11 rna, Akt3 rna, Kif1c rna, Prpsap1 rna, Smap2 rna, Larp1 rna, Olfr456 rna, Supt4h1 rna, Spata2 rna, Uhrf1bp1l rna, Sae1 rna). rna immunoprecipitation, B cell, spleen, PMID 23553835
- Complex of 3 interactors (physical association). coimmunoprecipitation, fibroblast, PMID 16382134
- Complex of 3 interactors (physical association; Socs3 dna). electrophoretic mobility supershift assay, macrophage, ascites, PMID 14742442; unspecified method, PMID 14742442; unspecified method, PMID 10359822
- Complex of 3 interactors (physical association; Socs3 dna). electrophoretic mobility supershift assay, pituitary gland tumor cell line, PMID 10359822; electrophoretic mobility supershift assay, macrophage, ascites, PMID 14742442
- Complex of 3 interactors (physical interaction; Socs3 dna). electrophoretic mobility supershift assay, pituitary gland tumor cell line, PMID 10359822
- Crebbp physically interacts with Stat3 (physical interaction). chromatin immunoprecipitation assays, fibroblast, embryonic fibroblast cell line, PMID 18065416
- Ctnna2 physically interacts with Stat3 (physical interaction; Ctnna2 dna). chromatin immunoprecipitation assays, fibroblast, embryonic fibroblast cell line, PMID 18065416
- DCTN2 interacts with Stat3 (physical association). pull down, epithelial cell, embryonic kidney cell line, PMID 24013128
- DDX46 interacts with Stat3 (physical association). pull down, epithelial cell, embryonic kidney cell line, PMID 24013128
- DIS3L interacts with Stat3 (physical association). pull down, epithelial cell, embryonic kidney cell line, PMID 24013128
- DVL2 interacts with Stat3 (physical association). pull down, epithelial cell, embryonic kidney cell line, PMID 24013128
- Dapk3 physically interacts with Stat3 (physical interaction). two hybrid, PMID 16219639
- Ddx58 interacts with Stat3 (physical association). rna immunoprecipitation, B cell, spleen, PMID 23553835
- Dzip1 physically interacts with Stat3 (physical interaction; Dzip1 dna). chromatin immunoprecipitation assays, fibroblast, embryonic fibroblast cell line, PMID 18065416
- EFTUD2 interacts with Stat3 (physical association). pull down, epithelial cell, embryonic kidney cell line, PMID 24013128
- EIF3B interacts with Stat3 (physical association). pull down, epithelial cell, embryonic kidney cell line, PMID 24013128
- EIF3C interacts with Stat3 (physical association). pull down, epithelial cell, embryonic kidney cell line, PMID 24013128
- EIF3E interacts with Stat3 (physical association). pull down, epithelial cell, embryonic kidney cell line, PMID 24013128
- EIF3F interacts with Stat3 (physical association). pull down, epithelial cell, embryonic kidney cell line, PMID 24013128
- EIF3I interacts with Stat3 (physical association). pull down, epithelial cell, embryonic kidney cell line, PMID 24013128
- EIF3L interacts with Stat3 (physical association). pull down, epithelial cell, embryonic kidney cell line, PMID 24013128
- EIF4B interacts with Stat3 (physical association). pull down, epithelial cell, embryonic kidney cell line, PMID 24013128
- EIF4E2 interacts with Stat3 (physical association). pull down, epithelial cell, embryonic kidney cell line, PMID 24013128
- EIF4G1 interacts with Stat3 (physical association). pull down, epithelial cell, embryonic kidney cell line, PMID 24013128
- EIF5 interacts with Stat3 (physical association). pull down, epithelial cell, embryonic kidney cell line, PMID 24013128
- EP300 physically interacts with Stat3 (physical interaction). coimmunoprecipitation, epithelial cell, breast adenocarcinoma cell line, PMID 17563747
- EPB41L3 interacts with Stat3 (physical association). pull down, epithelial cell, embryonic kidney cell line, PMID 24013128
- EXOC4 interacts with Stat3 (physical association). pull down, epithelial cell, embryonic kidney cell line, PMID 24013128
- EXOSC4 interacts with Stat3 (physical association). pull down, epithelial cell, embryonic kidney cell line, PMID 24013128
- Ect2 physically interacts with Stat3 (physical interaction; Ect2 dna). chromatin immunoprecipitation assays, fibroblast, embryonic fibroblast cell line, PMID 18065416
- Elp2 physically interacts with Stat3 (physical interaction). gst pull down, myeloblast, myelocytic leukemia cell line, PMID 10954736; coimmunoprecipitation, myeloblast, myelocytic leukemia cell line, PMID 10954736
- FAM91A1 interacts with Stat3 (physical association). pull down, epithelial cell, embryonic kidney cell line, PMID 24013128
- FASN interacts with Stat3 (physical association). pull down, epithelial cell, embryonic kidney cell line, PMID 24013128
- FGR physically interacts with Stat3 (physical interaction). gst pull down, epithelial cell, ovary, PMID 12244095
- FLNA interacts with Stat3 (physical association). pull down, epithelial cell, embryonic kidney cell line, PMID 24013128
- FYN physically interacts with Stat3 (physical interaction). gst pull down, epithelial cell, ovary, PMID 12244095
- Fgl2 physically interacts with Stat3 (physical interaction; Fgl2 dna). chromatin immunoprecipitation assays, fibroblast, embryonic fibroblast cell line, PMID 18065416
- Flt4 interacts with Stat3 (physical association; Flt4 dna). chromatin immunoprecipitation assays, fibroblast, embryonic fibroblast cell line, PMID 19282476
- Fos interacts with Stat3 (physical association; Fos dna). chromatin immunoprecipitation assays, fibroblast, embryonic fibroblast cell line, PMID 19282476; chromatin immunoprecipitation array, CD4-positive, alpha-beta T cell, spleen, PMID 20493732
- Fos physically interacts with Stat3 (physical interaction; Fos dna). coimmunoprecipitation, liver, PMID 11134330
- Fosl2 interacts with Stat3 (physical association; Fosl2 dna). chromatin immunoprecipitation array, CD4-positive, alpha-beta T cell, spleen, PMID 20493732
- GATAD2B interacts with Stat3 (physical association). pull down, epithelial cell, embryonic kidney cell line, PMID 24013128
- GCN1L1 interacts with Stat3 (physical association). pull down, epithelial cell, embryonic kidney cell line, PMID 24013128
- GEMIN5 interacts with Stat3 (physical association). pull down, epithelial cell, embryonic kidney cell line, PMID 24013128
- GIGYF2 interacts with Stat3 (physical association). pull down, epithelial cell, embryonic kidney cell line, PMID 24013128
- GTF3C5 interacts with Stat3 (physical association). pull down, epithelial cell, embryonic kidney cell line, PMID 24013128
- Gabra5 physically interacts with Stat3 (physical interaction; Gabra5 dna). chromatin immunoprecipitation assays, fibroblast, embryonic fibroblast cell line, PMID 18065416
- Gadd45b interacts with Stat3 (physical association; Gadd45b dna). unspecified method, PMID 19282476; chromatin immunoprecipitation assays, fibroblast, embryonic fibroblast cell line, PMID 19282476
- Gata2 interacts with Stat3 (physical association; Gata2 dna). chromatin immunoprecipitation assay, bone marrow, PMID 21186366
- Gigyf1 physically interacts with Stat3 (physical interaction; Gigyf1 dna). chromatin immunoprecipitation assays, fibroblast, embryonic fibroblast cell line, PMID 18065416
- Gsk3a interacts with Stat3 (physical association). coimmunoprecipitation, macrophage, ascites, PMID 19258035
- Gsk3b interacts with Stat3 (physical association). coimmunoprecipitation, macrophage, ascites, PMID 19258035
- Gzmb interacts with Stat3 (physical association; Gzmb dna). chromatin immunoprecipitation assays, CD8-positive, alpha-beta T cell, spleen, PMID 17125145
- HAT1 interacts with Stat3 (physical association). pull down, epithelial cell, embryonic kidney cell line, PMID 24013128
- HAUS6 interacts with Stat3 (physical association). pull down, epithelial cell, embryonic kidney cell line, PMID 24013128
- HCK physically interacts with Stat3 (physical interaction). gst pull down, epithelial cell, ovary, PMID 12244095
- HDAC1 interacts with Stat3 (physical association). pull down, epithelial cell, embryonic kidney cell line, PMID 24013128
- HDAC2 interacts with Stat3 (physical association). pull down, epithelial cell, embryonic kidney cell line, PMID 24013128
- Hdac4 physically interacts with Stat3 (physical interaction). chromatin immunoprecipitation assays, fibroblast, PMID 18065416
- Hnf1a physically interacts with Stat3 (physical interaction). coimmunoprecipitation, liver, PMID 11134330
- ICAM1 physically interacts with Stat3 (physical interaction; ICAM1 dna). electrophoretic mobility supershift assay, pro-B cell, peripheral blood, PMID 7592760
- IL23R interacts with Stat3 (physical association). anti tag coimmunoprecipitation, pro-B cell, peripheral blood, PMID 12023369
- IL6ST interacts with Stat3 (physical association). pull down, PMID 10982829; pull down, epithelial cell, embryonic kidney cell line, PMID 24013128
- Ier3 interacts with Stat3 (physical association; Ier3 dna). chromatin immunoprecipitation array, CD4-positive, alpha-beta T cell, spleen, PMID 20493732
- Ifngr1 interacts with Stat3 (physical association). coimmunoprecipitation, macrophage, ascites, PMID 19258035
- Ighmbp2 physically interacts with Stat3 (physical interaction; Ighmbp2 dna). chromatin immunoprecipitation assays, fibroblast, embryonic fibroblast cell line, PMID 18065416
- Il13ra1 interacts with Stat3 (physical association). anti tag coimmunoprecipitation, PMID 10409622
- Il17a interacts with Stat3 (physical association). chromatin immunoprecipitation assay, T cell, PMID 21278738
- Il17a interacts with Stat3 (physical association; Il17a dna). chromatin immunoprecipitation assay, T cell, embryonic kidney cell line, PMID 21151104
- Il17f interacts with Stat3 (physical association). chromatin immunoprecipitation assay, T cell, PMID 21278738
- Il17f interacts with Stat3 (physical association; Il17f dna). chromatin immunoprecipitation array, T-helper 17 cell, spleen, PMID 20493732
- Il23r interacts with Stat3 (physical association; Il23r dna). chromatin immunoprecipitation array, T-helper 17 cell, spleen, PMID 20493732
- Il28ra physically interacts with Stat3 (physical interaction; Il28ra dna). chromatin immunoprecipitation assays, fibroblast, embryonic fibroblast cell line, PMID 18065416
- Il4ra interacts with Stat3 (physical association; Il4ra dna). chromatin immunoprecipitation assays, fibroblast, embryonic fibroblast cell line, PMID 19282476
- Il6ra interacts with Stat3 (physical association; Il6ra dna). chromatin immunoprecipitation array, T-helper 17 cell, spleen, PMID 20493732
- Irak1 physically interacts with Stat3 (physical interaction). coimmunoprecipitation, splenocyte, PMID 15465816
- Irf1 interacts with Stat3 (physical association; Irf1 dna). chromatin immunoprecipitation assays, fibroblast, embryonic fibroblast cell line, PMID 19282476
- Irf4 interacts with Stat3 (physical association). chromatin immunoprecipitation array, T-helper 17 cell, spleen, PMID 20493732
- Itga11 physically interacts with Stat3 (physical interaction; Itga11 dna). chromatin immunoprecipitation assays, fibroblast, embryonic fibroblast cell line, PMID 18065416
- Jak3 physically interacts with Stat3 (physical interaction). electrophoretic mobility supershift assay, epithelial cell, collecting duct, PMID 14976041; enzymatic study, epithelial cell, collecting duct, PMID 14976041
- Jun interacts with Stat3 (physical association). chromatin immunoprecipitation array, CD4-positive, alpha-beta T cell, spleen, PMID 20493732
- Jun interacts with Stat3 (physical association). coimmunoprecipitation, liver, PMID 11134330; two hybrid, PMID 20211142; two hybrid, PMID 7568080
- Junb interacts with Stat3 (physical association; Junb dna). chromatin immunoprecipitation assays, pituitary gland tumor cell line, PMID 18927629
- KEAP1 interacts with Stat3 (physical association). pull down, epithelial cell, embryonic kidney cell line, PMID 24013128
- KIF5B interacts with Stat3 (physical association). pull down, epithelial cell, embryonic kidney cell line, PMID 24013128
- KLC1 interacts with Stat3 (physical association). pull down, epithelial cell, embryonic kidney cell line, PMID 24013128
- KLC2 interacts with Stat3 (physical association). pull down, epithelial cell, embryonic kidney cell line, PMID 24013128
- KPNA1 physically interacts with Stat3 (physical interaction). anti tag coimmunoprecipitation, fibroblast, kidney, PMID 16298512
- KPNB1 interacts with Stat3 (physical association). pull down, epithelial cell, embryonic kidney cell line, PMID 24013128
- KRT18 interacts with Stat3 (physical association). pull down, epithelial cell, embryonic kidney cell line, PMID 24013128
- LIMCH1 interacts with Stat3 (physical association). pull down, epithelial cell, embryonic kidney cell line, PMID 24013128
- Ldb1 interacts with Stat3 (physical association). chromatin immunoprecipitation assay, bone marrow, PMID 21186366
- Ltbp3 physically interacts with Stat3 (physical interaction; Ltbp3 dna). chromatin immunoprecipitation assays, fibroblast, embryonic fibroblast cell line, PMID 18065416
- MCM4 interacts with Stat3 (physical association). pull down, epithelial cell, embryonic kidney cell line, PMID 24013128
- MCM6 interacts with Stat3 (physical association). pull down, epithelial cell, embryonic kidney cell line, PMID 24013128
- MGEA5 interacts with Stat3 (physical association). pull down, epithelial cell, embryonic kidney cell line, PMID 24013128
- MKL2 interacts with Stat3 (physical association). pull down, epithelial cell, embryonic kidney cell line, PMID 24013128
- MLLT4 interacts with Stat3 (physical association). pull down, epithelial cell, embryonic kidney cell line, PMID 24013128
- MYH9 interacts with Stat3 (physical association). pull down, epithelial cell, embryonic kidney cell line, PMID 24013128
- Maf interacts with Stat3 (physical association; Maf dna). chromatin immunoprecipitation array, T-helper 17 cell, spleen, PMID 20493732
- Mrps34 interacts with Stat3 (physical association; Mrps34 dna). chromatin immunoprecipitation assays, fibroblast, embryonic fibroblast cell line, PMID 19282476
- Myc interacts with Stat3 (physical association; Myc dna). electrophoretic mobility supershift assay, lymphocyte, bone marrow cell line, PMID 20581311; chromatin immunoprecipitation assay, lymphocyte, bone marrow cell line, PMID 20581311
- N4bp2 physically interacts with Stat3 (physical interaction; N4bp2 dna). chromatin immunoprecipitation assays, fibroblast, embryonic fibroblast cell line, PMID 18065416
- NAP1L4 interacts with Stat3 (physical association). pull down, epithelial cell, embryonic kidney cell line, PMID 24013128
- NAPA interacts with Stat3 (physical association). pull down, epithelial cell, embryonic kidney cell line, PMID 24013128
- NASP interacts with Stat3 (physical association). pull down, epithelial cell, embryonic kidney cell line, PMID 24013128
- NCAPH interacts with Stat3 (physical association). pull down, epithelial cell, embryonic kidney cell line, PMID 24013128
- NCL interacts with Stat3 (physical association). pull down, epithelial cell, embryonic kidney cell line, PMID 24013128
- NEFM interacts with Stat3 (physical association). pull down, epithelial cell, embryonic kidney cell line, PMID 24013128
- NEK9 interacts with Stat3 (physical association). pull down, epithelial cell, embryonic kidney cell line, PMID 24013128
- NUDC interacts with Stat3 (physical association). pull down, epithelial cell, embryonic kidney cell line, PMID 24013128
- NUP214 interacts with Stat3 (physical association). pull down, epithelial cell, embryonic kidney cell line, PMID 24013128
- Nav1 physically interacts with Stat3 (physical interaction; Nav1 dna). chromatin immunoprecipitation assays, fibroblast, embryonic fibroblast cell line, PMID 18065416
- Ncoa1 physically interacts with Stat3 (physical interaction). coimmunoprecipitation, epithelial cell, mammary epithelium, PMID 17471507
- Nfil3 interacts with Stat3 (physical association; Nfil3 dna). chromatin immunoprecipitation assays, fibroblast, embryonic fibroblast cell line, PMID 19282476
- Nos2 interacts with Stat3 (physical association; Nos2 dna). chromatin immunoprecipitation assay, macrophage, ascites, PMID 19963059
- Notch4 physically interacts with Stat3 (physical interaction; Notch4 dna). chromatin immunoprecipitation assays, fibroblast, embryonic fibroblast cell line, PMID 18065416
- PAICS interacts with Stat3 (physical association). pull down, epithelial cell, embryonic kidney cell line, PMID 24013128
- PAPOLA interacts with Stat3 (physical association). pull down, epithelial cell, embryonic kidney cell line, PMID 24013128
- PCNP interacts with Stat3 (physical association). pull down, epithelial cell, embryonic kidney cell line, PMID 24013128
- PDLIM1 interacts with Stat3 (physical association). pull down, epithelial cell, embryonic kidney cell line, PMID 24013128
- PDLIM5 interacts with Stat3 (physical association). pull down, epithelial cell, embryonic kidney cell line, PMID 24013128
- PES1 interacts with Stat3 (physical association). pull down, epithelial cell, embryonic kidney cell line, PMID 24013128
- PGAM5 interacts with Stat3 (physical association). pull down, epithelial cell, embryonic kidney cell line, PMID 24013128
- PIN1 physically interacts with Stat3 (physical interaction). anti tag coimmunoprecipitation, fibroblast, kidney, PMID 17563747; gst pull down, epithelial cell, prostate adenocarcinoma cell, PMID 17563747
- PPP1CA interacts with Stat3 (physical association). pull down, epithelial cell, embryonic kidney cell line, PMID 24013128
- PPP1CC interacts with Stat3 (physical association). pull down, epithelial cell, embryonic kidney cell line, PMID 24013128
- PPP1R10 interacts with Stat3 (physical association). pull down, epithelial cell, embryonic kidney cell line, PMID 24013128
- PRPF4 interacts with Stat3 (physical association). pull down, epithelial cell, embryonic kidney cell line, PMID 24013128
- PRRC2C interacts with Stat3 (physical association). pull down, epithelial cell, embryonic kidney cell line, PMID 24013128
- PUF60 interacts with Stat3 (physical association). pull down, epithelial cell, embryonic kidney cell line, PMID 24013128
- Pax1 physically interacts with Stat3 (physical interaction; Pax1 dna). chromatin immunoprecipitation assays, fibroblast, embryonic fibroblast cell line, PMID 18065416
- Paxip1 physically interacts with Stat3 (physical interaction; Paxip1 dna). chromatin immunoprecipitation assays, fibroblast, embryonic fibroblast cell line, PMID 18065416
- Pcnt physically interacts with Stat3 (physical interaction; Pcnt dna). chromatin immunoprecipitation assays, fibroblast, embryonic fibroblast cell line, PMID 18065416
- Pdik1l physically interacts with Stat3 (physical interaction; Pdik1l dna). chromatin immunoprecipitation assays, fibroblast, embryonic fibroblast cell line, PMID 18065416
- Phosphorylation of Stat3 by Btk (phosphorylation; Btk as enzyme, Stat3 as enzyme target). protein kinase assay, PMID 17367410
- Phosphorylation of Stat3 by Prkce (phosphorylation; Prkce as enzyme, Stat3 as enzyme target). protein kinase assay, epidermis, PMID 17283176
- Phosphorylation of Stat3 by Mapk3 (phosphorylation; Mapk3 as enzyme, Stat3 as enzyme target). protein kinase assay, PMID 11150545; protein kinase assay, PMID 9343414
- Phosphorylation of Stat3 by MAPK8 (phosphorylation; MAPK8 as enzyme, Stat3 as enzyme target). in-gel kinase assay, fibroblast, kidney, PMID 10521505
- Pias3 physically interacts with Stat3 (physical interaction). coimmunoprecipitation, myeloblast, myelocytic leukemia cell line, PMID 9388184
- Pomc interacts with Stat3 (physical association; Pomc dna). chromatin immunoprecipitation assays, pituitary gland tumor cell line, PMID 18927629
- Porcn physically interacts with Stat3 (physical interaction; Porcn dna). chromatin immunoprecipitation assays, fibroblast, embryonic fibroblast cell line, PMID 18065416
- Prkce physically interacts with Stat3 (physical interaction). coimmunoprecipitation, epidermis, PMID 17283176
- Ptpn6 physically interacts with Stat3 (physical interaction). coimmunoprecipitation, pituitary gland tumor cell line, PMID 10545526
- RAB11A interacts with Stat3 (physical association). pull down, epithelial cell, embryonic kidney cell line, PMID 24013128
- RAB11B interacts with Stat3 (physical association). pull down, epithelial cell, embryonic kidney cell line, PMID 24013128
- RAB3GAP2 interacts with Stat3 (physical association). pull down, epithelial cell, embryonic kidney cell line, PMID 24013128
- RAB5C interacts with Stat3 (physical association). pull down, epithelial cell, embryonic kidney cell line, PMID 24013128
- RAE1 interacts with Stat3 (physical association). pull down, epithelial cell, embryonic kidney cell line, PMID 24013128
- RAI14 interacts with Stat3 (physical association). pull down, epithelial cell, embryonic kidney cell line, PMID 24013128
- RANBP2 interacts with Stat3 (physical association). pull down, epithelial cell, embryonic kidney cell line, PMID 24013128
- RANGAP1 interacts with Stat3 (physical association). pull down, epithelial cell, embryonic kidney cell line, PMID 24013128
- RBBP4 interacts with Stat3 (physical association). pull down, epithelial cell, embryonic kidney cell line, PMID 24013128
- RBBP7 interacts with Stat3 (physical association). pull down, epithelial cell, embryonic kidney cell line, PMID 24013128
- RBM26 interacts with Stat3 (physical association). pull down, epithelial cell, embryonic kidney cell line, PMID 24013128
- RUVBL2 interacts with Stat3 (physical association). pull down, epithelial cell, embryonic kidney cell line, PMID 24013128
- Rbfox2 physically interacts with Stat3 (physical interaction; Rbfox2 dna). chromatin immunoprecipitation assays, fibroblast, PMID 18065416
- Rgs2 interacts with Stat3 (physical association). anti tag coimmunoprecipitation, macrophage, ascites, PMID 22120521
- Rora interacts with Stat3 (physical association; Rora dna). chromatin immunoprecipitation array, T-helper 17 cell, spleen, PMID 20493732
- Rorc interacts with Stat3 (physical association; Rorc dna). chromatin immunoprecipitation assay, T cell, embryonic kidney cell line, PMID 21151104; chromatin immunoprecipitation array, T-helper 17 cell, spleen, PMID 20493732
- SAP30BP interacts with Stat3 (physical association). pull down, epithelial cell, embryonic kidney cell line, PMID 24013128
- SART3 interacts with Stat3 (physical association). pull down, epithelial cell, embryonic kidney cell line, PMID 24013128
- SCAMP1 interacts with Stat3 (physical association). pull down, epithelial cell, embryonic kidney cell line, PMID 24013128
- SEPT11 interacts with Stat3 (physical association). pull down, epithelial cell, embryonic kidney cell line, PMID 24013128
- SEPT9 interacts with Stat3 (physical association). pull down, epithelial cell, embryonic kidney cell line, PMID 24013128
- SERBP1 interacts with Stat3 (physical association). pull down, epithelial cell, embryonic kidney cell line, PMID 24013128
- SF3A1 interacts with Stat3 (physical association). pull down, epithelial cell, embryonic kidney cell line, PMID 24013128
- SF3B1 interacts with Stat3 (physical association). pull down, epithelial cell, embryonic kidney cell line, PMID 24013128
- SF3B3 interacts with Stat3 (physical association). pull down, epithelial cell, embryonic kidney cell line, PMID 24013128
- SKIV2L2 interacts with Stat3 (physical association). pull down, epithelial cell, embryonic kidney cell line, PMID 24013128
- SMEK1 interacts with Stat3 (physical association). pull down, epithelial cell, embryonic kidney cell line, PMID 24013128
- SNX1 interacts with Stat3 (physical association). pull down, epithelial cell, embryonic kidney cell line, PMID 24013128
- SRC physically interacts with Stat3 (physical interaction). gst pull down, epithelial cell, ovary, PMID 12244095
- SRP68 interacts with Stat3 (physical association). pull down, epithelial cell, embryonic kidney cell line, PMID 24013128
- STAT1 interacts with Stat3 (physical association). pull down, epithelial cell, embryonic kidney cell line, PMID 24013128
- STMN3 physically interacts with Stat3 (physical interaction). anti tag coimmunoprecipitation, fibroblast, embryonic fibroblast cell line, PMID 16401721
- STRAP interacts with Stat3 (physical association). pull down, epithelial cell, embryonic kidney cell line, PMID 24013128
- Scp2 interacts with Stat3 (physical association; Scp2 dna). chromatin immunoprecipitation assays, pituitary gland tumor cell line, PMID 18927629
- Sdc1 interacts with Stat3 (physical association; Sdc1 dna). chromatin immunoprecipitation assays, fibroblast, embryonic fibroblast cell line, PMID 19282476
- Selp interacts with Stat3 (physical association; Selp dna). chromatin immunoprecipitation assays, fibroblast, embryonic fibroblast cell line, PMID 19282476
- Sema3g physically interacts with Stat3 (physical interaction; Sema3g dna). chromatin immunoprecipitation assays, fibroblast, embryonic fibroblast cell line, PMID 18065416
- Sipa1 interacts with Stat3 (physical association; Sipa1 dna). chromatin immunoprecipitation assays, fibroblast, embryonic fibroblast cell line, PMID 19282476
- Slc40a1 interacts with Stat3 (physical association). coimmunoprecipitation, macrophage, bone marrow, PMID 20530874
- Smad9 physically interacts with Stat3 (physical interaction; Smad9 dna). chromatin immunoprecipitation assays, fibroblast, embryonic fibroblast cell line, PMID 18065416
- Sp1 physically interacts with Stat3 (physical interaction). coimmunoprecipitation, epithelial cell, mammary epithelium, PMID 17471507
- Spnb2 physically interacts with Stat3 (physical interaction; Spnb2 dna). chromatin immunoprecipitation assays, fibroblast, embryonic fibroblast cell line, PMID 18065416
- Src physically interacts with Stat3 (physical interaction). coimmunoprecipitation, lymphocyte, bone marrow cell line, PMID 9154828; coimmunoprecipitation, hematopoietic cell line, PMID 9582023
- Srfbp1 physically interacts with Stat3 (physical interaction; Srfbp1 dna). chromatin immunoprecipitation assays, fibroblast, embryonic fibroblast cell line, PMID 18065416
- Stat2 interacts with Stat3 (physical association). chromatin immunoprecipitation assays, pituitary gland tumor cell line, PMID 18927629
- Stat3 interacts with Aicda (physical association; Aicda dna). chromatin immunoprecipitation assay, B cell, PMID 22370718
- Stat3 interacts with EP300 (physical association). anti tag coimmunoprecipitation, embryonic kidney cell line, PMID 10464260; affinity chromatography technology, PMID 10464260
- Stat3 interacts with Etv5 (physical association; Etv5 dna). chromatin immunoprecipitation assay, T-helper 17 cell, spleen, PMID 24486067
- Stat3 interacts with Il22 (physical association; Il22 dna). chromatin immunoprecipitation assay, common lymphoid progenitor, colon, PMID 24412612
- Stat3 interacts with Prdm1 (physical association; Prdm1 dna). chromatin immunoprecipitation assay, B cell, PMID 22370718
- Stat3 interacts with S100a8 (physical association; S100a8 dna). chromatin immunoprecipitation assay, macrophage, ascites, PMID 25098409
- Stat3 interacts with Socs3 (physical association; Socs3 dna). unspecified method, PMID 19282476; unspecified method, PMID 14742442; chromatin immunoprecipitation assays, fibroblast, embryonic fibroblast cell line, PMID 19282476; chromatin immunoprecipitation assays, pituitary gland tumor cell line, PMID 18927629; electrophoretic mobility supershift assay, lymphocyte, bone marrow cell line, PMID 20581311; chromatin immunoprecipitation assay, liver, PMID 20304921
- Stat3 physically associates with Stat3 (physical association). unspecified method, PMID 9497331; chromatin immunoprecipitation assays, pituitary gland tumor cell line, PMID 18927629
- Stat3 physically interacts with Cebpb (physical interaction). coimmunoprecipitation, liver, PMID 11134330
- Stat3 physically interacts with Gbp5 (physical interaction; Gbp5 dna). chromatin immunoprecipitation assays, fibroblast, embryonic fibroblast cell line, PMID 18065416
- Stat3 physically interacts with LYN (physical interaction). gst pull down, epithelial cell, ovary, PMID 12244095
- Stat3 physically interacts with Socs3 (physical interaction). coimmunoprecipitation, lymphocyte, bone marrow cell line, PMID 15070676
- Stat3 physically interacts with Socs3 (physical interaction; Socs3 dna). electrophoretic mobility supershift assay, macrophage, PMID 14742442
- Stat3 physically interacts with Stat3 (physical interaction). coimmunoprecipitation, lymphocyte, bone marrow, PMID 9647732; two hybrid, PMID 14704793; two hybrid, PMID 20211142; unspecified method, PMID 11579100; molecular sieving, PMID 23434585
- Stat3 physically interacts with Stmn3 (physical interaction). two hybrid, PMID 16401721
- Stat4 interacts with Stat3 (transcriptional regulation). chromatin immunoprecipitation array, CD4-positive helper T cell, PMID 19710469
- Steap4 interacts with Stat3 (physical association; Steap4 dna). chromatin immunoprecipitation assay, liver, PMID 20304921
- TAGLN2 interacts with Stat3 (physical association). pull down, epithelial cell, embryonic kidney cell line, PMID 24013128
- TLN1 interacts with Stat3 (physical association). pull down, epithelial cell, embryonic kidney cell line, PMID 24013128
- TOX4 interacts with Stat3 (physical association). pull down, epithelial cell, embryonic kidney cell line, PMID 24013128
- TPD52L2 interacts with Stat3 (physical association). pull down, epithelial cell, embryonic kidney cell line, PMID 24013128
- TRIM28 interacts with Stat3 (physical association). pull down, epithelial cell, embryonic kidney cell line, PMID 24013128
- TRPC3 interacts with Stat3 (physical association). pull down, epithelial cell, embryonic kidney cell line, PMID 24013128
- TUBA4A interacts with Stat3 (physical association). pull down, epithelial cell, embryonic kidney cell line, PMID 24013128
- Tal1 interacts with Stat3 (physical association; Tal1 dna). chromatin immunoprecipitation assay, bone marrow, PMID 21186366
- Tek physically interacts with Stat3 (physical interaction; Tek dna). chromatin immunoprecipitation assays, fibroblast, embryonic fibroblast cell line, PMID 18065416
- Tnfrsf1a physically interacts with Stat3 (physical interaction; Tnfrsf1a dna). chromatin immunoprecipitation assays, fibroblast, embryonic fibroblast cell line, PMID 18065416
- Trp53 interacts with Stat3 (physical association; Trp53 dna). chromatin immunoprecipitation assay, hippocampus, PMID 23115188
- Tspan7 interacts with Stat3 (physical association; Tspan7 dna). chromatin immunoprecipitation assays, fibroblast, embryonic fibroblast cell line, PMID 19282476
- Uqcr11 interacts with Stat3 (physical association; Uqcr11 dna). chromatin immunoprecipitation assays, fibroblast, embryonic fibroblast cell line, PMID 19282476
- VCP interacts with Stat3 (physical association). pull down, epithelial cell, embryonic kidney cell line, PMID 24013128
- VDAC1 interacts with Stat3 (physical association). pull down, epithelial cell, embryonic kidney cell line, PMID 24013128
- Vmn2r42 physically interacts with Stat3 (physical interaction; Vmn2r42 dna). chromatin immunoprecipitation assays, fibroblast, embryonic fibroblast cell line, PMID 18065416
- WDR11 interacts with Stat3 (physical association). pull down, epithelial cell, embryonic kidney cell line, PMID 24013128
- WWOX interacts with Stat3 (physical association). pull down, epithelial cell, embryonic kidney cell line, PMID 24013128
- ZBTB33 interacts with Stat3 (physical association). pull down, epithelial cell, embryonic kidney cell line, PMID 24013128
- ZNF598 interacts with Stat3 (physical association). pull down, epithelial cell, embryonic kidney cell line, PMID 24013128